Organism: Rhodococcus opacus (strain B4)

Sub-pathway: DL-2,6-diaminopimelate from LL-2,6-diaminopimelate
Step 1 of 1: Diaminopimelate epimerase, gene dapF (ROP_67630), UniProt C1B393, EC 5.1.1.7
  (2S,6S)-2,6-diaminopimelate = meso-2,6-diaminopimelate [RHEA:15393]
  Location: Cytoplasm
  Evidence for the pathway: by sequence model

Pathway: L-lysine biosynthesis via DAP pathway (amino-acid biosynthesis) in Rhodococcus opacus (strain B4).
